oligopeptide
Type: small molecule
Organism: Homo sapiens
Identifier: CHEBI:25676

Curated causal relations that act on it:
1. 26S Proteasome (complex: PSMD11, PSMD12, PSMD14, PSMA7, PSMD3, PSMC3, PSMB1, PSMA1, PSMA2, PSMA3, PSMA4, PSMA5, PSMB4, PSMB6, PSMB5, PSMC2, PSMC4, PSMD8, PSMB3, PSMB2, PSMD7, PSMD4, SEM1, PSMA6, PSMC1, PSMC5, PSMC6, PSMD2, PSMD6, ADRM1, PSMB7, PSMD1, PSMD13) up-regulates the quantity of oligopeptide (small molecule) by cleavage.
  Evidence (PMID 15571818; Homo sapiens): The proteasome system is the central proteolytic system of the eukaryotic cell [1] and plays an important role in the generation of MHC-class I peptides. The enzyme complex responsible for the selectivity of intracellular protein degradation is the 26S proteasome that degrades poly-ubiquitinated substrates.
2. AP-1/clathrin vescicle (complex: 1-phosphatidyl-1D-myo-inositol 4-phosphate, CLTA, CLTB, CLTCL1, CLTC, AP-1 complex) up-regulates the quantity of oligopeptide (small molecule) by relocalization.
  Evidence (PMID 25720354; Homo sapiens): APCs cell surface receptors facilitate antigen entry into antigen-processing compartments through clathrin-mediated endocytosis. It is in these compartments that internalized antigen proteolysis and peptide–MHC class II complex formation takes place.
3. AP-2/clathrin vescicle (complex: 1-phosphatidyl-1D-myo-inositol 4,5-bisphosphate, CLTA, CLTB, CLTCL1, CLTC, AP-2 complex) up-regulates the quantity of oligopeptide (small molecule) by relocalization.
  Evidence (PMID 25720354; Homo sapiens): APCs cell surface receptors facilitate antigen entry into antigen-processing compartments through clathrin-mediated endocytosis. It is in these compartments that internalized antigen proteolysis and peptide–MHC class II complex formation takes place.
4. AP-3/clathrin vescicle (complex: 1-phosphatidyl-1D-myo-inositol 4,5-bisphosphate, CLTA, CLTB, CLTCL1, CLTC, AP-3 complex, Neuronal AP-3) up-regulates the quantity of oligopeptide (small molecule) by relocalization.
  Evidence (PMID 25720354; Homo sapiens): APCs cell surface receptors facilitate antigen entry into antigen-processing compartments through clathrin-mediated endocytosis. It is in these compartments that internalized antigen proteolysis and peptide–MHC class II complex formation takes place.
5. CTSS (Cathepsin S) down-regulates the quantity of oligopeptide (small molecule) by chemical modification.
  Evidence (PMID 31810556; Homo sapiens): Within the phagosome, the internalized antigens are partially degraded by Cathepsin S and the GILT complex, a necessary step for further export to cytosol.
6. ERAP1 (Endoplasmic reticulum aminopeptidase 1) down-regulates the quantity of oligopeptide (small molecule) by chemical modification.
  Evidence (PMID 31810556; Homo sapiens): While peptides loaded onto MHC class I molecules are 8–11 amino acid residues long (a restriction based on the size and conformation of the peptide-binding groove of MHC class I molecules), peptides translocated by TAP can be significantly longer. These peptides will be trimmed to the correct length by ERAP-1.
7. ERAP2 (Endoplasmic reticulum aminopeptidase 2) down-regulates the quantity of oligopeptide (small molecule) by chemical modification.
  Evidence (PMID 15908954; Homo sapiens): The generation of many HLA class I peptides entails a final trimming step in the endoplasmic reticulum that, in humans, is accomplished by two 'candidate' aminopeptidases   We show here that one of these, ERAP1, was unable to remove several N-terminal amino acids that were trimmed efficiently by the second enzyme, ERAP2.
8. IFI30 (Gamma-interferon-inducible lysosomal thiol reductase) down-regulates the quantity of oligopeptide (small molecule) by chemical modification.
  Evidence (PMID 31810556; Homo sapiens): Within the phagosome, the internalized antigens are partially degraded by Cathepsin S and the GILT complex, a necessary step for further export to cytosol.
9. NPEPPS (Puromycin-sensitive aminopeptidase) down-regulates the quantity of oligopeptide (small molecule) by chemical modification.
  Evidence (PMID 11062501; Homo sapiens): The proteasome generates exact major histocompatibility complex (MHC) class I ligands as well as NH2-terminal-extended precursor peptides  We performed in vitro peptide digests using recombinant PSA   PSA behaved exclusively as an aminopeptidase  BH and PSA act as complementary and redundant systems responsible for the final trimming of the correct NH2 terminus.
10. TAP1 (Antigen peptide transporter 1) down-regulates the quantity of oligopeptide (small molecule) by relocalization.
  Evidence (PMID 31810556; Homo sapiens): Following cytosolic proteolysis, antigenic peptides are recruited to the ER and translocated to its lumen by the Transporter associated with Antigen Processing (TAP).